RXR-PXR (retinoid X receptor-NR1I2)
Signalling relations curated in SPIKE. Organism: Homo sapiens.
Heterodimeric transcription factor

- Complex with members: RXRA, NR1I2
- Downstream: RXR-PXR activates (+) CYP3A4 by transcription regulation [Duniec-Dmuchowski 2009, PMID 19158313]
- Downstream: RXR-PXR activates (+) CYP2B6 by transcription regulation [Wang 2003, PMID 12695351] [Duniec-Dmuchowski 2009, PMID 19158313]